Curated chemical-gene interactions, Comparative Toxicogenomics Database
Organism: Homo sapiens

The compound results in increased activity of protein:
- NR1I2 (PMID 33002526)

Compound: tryptophol (MeSH C005949)
